MNXR173244: N-acetylneuraminate,ferrocytochrome-b5:oxygen oxidoreductase (N-acetyl-hydroxylating)

Reaction: N-acetyl-alpha-neuraminate + 2 Ferrocytochrome b5 + O2 = N-glycoloylneuraminate + 2 Ferricytochrome b5 + H2O
Not balanced or not checked.
Compounds:
- N-acetyl-alpha-neuraminate (MNXM1106048; chebi:58770), C11H18NO9, charge -1, SMILES CC(=O)N[C@H]1[C@H]([C@H](O)[C@H](O)CO)O[C@@](O)(C(=O)[O-])C[C@@H]1O
- Ferrocytochrome b5 (MNXM726619; seedM:cpd11797)
- O2 (MNXM735438; chebi:15379), O2, charge 0, SMILES O=O
- N-glycoloylneuraminate (MNXM1106131; chebi:29025), C11H18NO10, charge -1, SMILES O=C(CO)N[C@H]1[C@H]([C@H](O)[C@H](O)CO)OC(O)(C(=O)[O-])C[C@@H]1O
- Ferricytochrome b5 (MNXM726600; seedM:cpd11795)
- H2O (WATER; mnx:WATER), H2O, charge 0, SMILES [H]O[H]
EC numbers: 1.14.18.2 (CMP-N-acetylneuraminate monooxygenase)

The same reaction in each source database:
- ModelSEED rxn15252 (N-acetylneuraminate,ferrocytochrome-b5:oxygen oxidoreductase (N-acetyl-hydroxylating); R01803): O2 + 2 H+ + 2 Ferrocytochrome b5 + N-Acetyl-alpha-neuraminate = H2O + NeuNGc + 2 Ferricytochrome b5
